yfiY
Bacillus subtilis 168, DBTBS 4.1

Genes
Genes Synonyms Direction Genome position Function COG ID
yfiY
- 919366..920343 COG0614P

Operon evidence: Northern blotting; upstream and downstream genes are on the opposite strand
Reference: BSORF, Genbank D85082

Promoters

Binding factor Regulation Location Absolute position Binding seq.(cis-element) Experimental evidence
Fur Negative ND ND ND Baichoo N, et al. (2002): AR
Ollinger J, et al. (2006): DB SDS-PAGE

Terminator

Terminator sequence Absolute position Position from stop codon Free energy [kcal/mol] Downstream of
AAAAAGACTCCGTCTTATTAGACGGAGTCTTTTTTGCTTTTGCC
     >>>>>>>>>>    <<<<<<<<<<
919337..919360
6..29
-18.4
yfiY
